microRNA 584
KEGG ortholog K17138
Symbol: MIR584

Functional classification:
* KEGG Orthology (KO) > Brite Hierarchies > Protein families: signaling and cellular processes > Exosome
* KEGG Orthology (KO) > Brite Hierarchies > RNA family > Non-coding RNAs
* Exosome > Exosomal RNA > Exosomal RNA of saliva
* Exosome > Exosomal RNA > Exosomal RNA of hepatic cancer cells
* Non-coding RNAs > Other eukaryotic RNA > Micro RNA

Genes in model organisms:
* Homo sapiens (human): MIR584

References:
* Fils-Aime N et al. MicroRNA-584 and the protein phosphatase and actin regulator 1 (PHACTR1), a new signaling route through which transforming growth factor-beta Mediates the migration and actin dynamics of breast cancer cells. J Biol Chem 288:11807-23 (2013) doi:10.1074/jbc.M112.430934
